Pathway figure: RhoA/ROCK signaling
Paper: A molecular systems architecture of neuromuscular junction in amyotrophic lateral sclerosis. V. A. Shiva Ayyadurai, et al. NPJ Syst Biol Appl. 2025;11(NA). PMC11914587, F13

Caption: Myelin-associated inhibitory substances from oligodendrocytes initiate Rho/ROCK signaling in motor neurons, leading to inhibition of cell growth and axonal degeneration, thereby destabilizing the NMJ. Double-sided orange rectangle represents a molecular pathway within a cell; black arrow represents signal propagation; small dark blue rectangle represents a protein or enzyme; light blue pentagram represents the ligand; and, green step arrow represents a receptor
